SynGO synapse annotation of P2rx2
Organism: Mus musculus
Type: Gene Ontology causal activity model
Rationale: P2RX2 was detected in Liquid chromatography-mass spectrometry results of LDCVs Figure 2A: Double immunofluorescence staining shows the distribution of P2RX2(green) with Substance P positive LDCV (red). Figure 2B: Post-embedding immunogold (inset) staining against P2RX2 displays localisation on the surface of LDCV. 18/01/2021 Dnyanada: The paper does not provide any information on the specificity of the antibody used.. Experimental description: No mention of mouse strain used ...Authors were contacted for retrieving this information (15/05/2020 Dnyanada, [e-mail address])

Annotated activities:
1. activity of P2rx2 [cell fractionation, electron microscopy, immunodetection assay, mass spectrometry, wide-field fluorescence microscopy: PMID 21321602]
   occurs in: neuronal dense core vesicle (part of spinal cord) [PMID 21321602]

Gene products: P2rx2